7-methylguanosine 5'-diphosphate
Sus scrofa, Comparative Toxicogenomics Database, MeSH C111106

Effects on cell and tissue processes:
- [deoxynivalenol affects regulation of cellular metabolic process] which results in decreased abundance of 7-methylguanosine 5'-diphosphate, in Intestinal Mucosa, Cell Line (PMID 35307453)
